Pathway figure: Schematic model illustrating how host genetic variation shapes lifespan response to microbial interventions
Paper: Host Oxidative Response Capacity Determines Longevity Outcomes of Microbial Interventions. Xusheng Hao, et al. Aging Cell. 2026 Feb;25(2). PMC12901668, F7
Text mining of the figure suggests these Caenorhabditis elegans genes: daf-16, skn-1, gsy-1

Caption: Schematic model illustrating how host genetic variation shapes lifespan response to microbial interventions. This model depicts the heterogeneous regulation of lifespan mediated by bacterial species, exemplified by Variovorax sp. Root473. Longevity signal (robust hosts): In wild‐type Caenorhabditis elegans (N2), Root473 acts as a beneficial stimulus that requires SKN‐1 and DAF‐16 to promote redox balance, maintain tissue integrity, and extend lifespan. Toxicity trigger (susceptible hosts): In hosts with genetic variations affecting oxidative stress resilience (e.g., mutations or natural variants in SKN‐1 and GSY‐1), Root473 compromises body integrity, reduces lifespan, and exacerbates the age‐related deterioration. Therapeutic reversal: The detrimental effects of the microbiome in susceptible backgrounds are reversible. Both pharmacological interventions (antioxidants: NAC, Vitamin E, Fer‐1) and genetic modulation of the RAS pathway can significantly counteract the detrimental effects of Root473. Created with BioRender
